MNXR104177: Chondroitin 4-sulfotransferase, Golgi apparatus

Reaction: Chondroitin sulfate E (GalNAc4,6diS-GlcA), precursor 5b + 3'-phosphoadenylyl sulfate = adenosine 3',5'-bisphosphate + Chondroitin sulfate E (GalNAc4,6diS-GlcA) proteoglycan
Not balanced or not checked.

The same reaction in each source database:
- BiGG S4T5g (Chondroitin 4-sulfotransferase, Golgi apparatus): H+ + Chondroitin sulfate E (GalNAc4,6diS-GlcA) proteoglycan + Adenosine 3',5'-bisphosphate = Chondroitin sulfate E (GalNAc4,6diS-GlcA), precursor 5b + 3'-Phosphoadenylyl sulfate
